Transcription factor: MEF2A (myocyte enhancer factor 2A)
Organism: Homo sapiens
Source: CollecTRI
Content: signed transcription factor to target gene interactions collected from curated and text-mined resources

Activated targets (33):
- MYH7B (myosin heavy chain 7B): ExTRI, NTNU curated; PMID 22422726
- MB (myoglobin): ExTRI, GEREDB, NTNU curated; PMID 1406677, 16419034, 20675543
- MEF2D (myocyte enhancer factor 2D): GEREDB; PMID 19458239
- PPARGC1A (PPARG coactivator 1 alpha): ExTRI, GEREDB, NTNU curated, TRRUST; PMID 12578979, 18222924, 20359506
- TNNT1 (troponin T1, slow skeletal type): ExTRI, NTNU curated; PMID 9089392
- ATP2A2 (ATPase sarcoplasmic/endoplasmic reticulum Ca2+ transporting 2): GEREDB; PMID 8977381
- ACTG2 (actin gamma 2, smooth muscle): ExTRI, GEREDB; PMID 15480995
- MYH1 (myosin heavy chain 1): SIGNOR; PMID 15728583
- MYH2 (myosin heavy chain 2): SIGNOR; PMID 15728583
- CPT1B (carnitine palmitoyltransferase 1B): ExTRI, NTNU curated, TFactS; PMID 19233164
- IL1RN (interleukin 1 receptor antagonist): CytReg; PMID 21454555
- ATF3 (activating transcription factor 3): ExTRI, NTNU curated; PMID 17108111
- MAPK14 (mitogen-activated protein kinase 14): ExTRI, TRRUST; PMID 15111488, 18073218, 23137781
- TPM1 (tropomyosin 1): GEREDB; PMID 9070325
- MAPK7 (mitogen-activated protein kinase 7): ExTRI, TRRUST; PMID 12574153, 16166637, 18073218
- PCNA (proliferating cell nuclear antigen): GEREDB; PMID 15480995
- NRF1 (nuclear respiratory factor 1): TRRUST; PMID 18222924
- NR4A1 (nuclear receptor subfamily 4 group A member 1): ExTRI, NTNU curated; PMID 10531067, 10933397, 10944115, 11046135, 11385620, 23536182
- MMP10 (matrix metallopeptidase 10): ExTRI, TRRUST; PMID 16873063, 18463162, 19935709
- IL10 (interleukin 10): CytReg, ExTRI, GEREDB, Pavlidis2021; PMID 19058854, 21454555, 22578382
- MYOG (myogenin): ExTRI, NTNU curated; PMID 10548518, 10973962, 12694204, 1324403, 17940050, 20498275, 7601128, 8006037, 8264638
- COL1A1 (collagen type I alpha 1 chain): GEREDB; PMID 15480995
- KLF4 (KLF transcription factor 4): ExTRI, NTNU curated; PMID 23884787
- CKM (creatine kinase, M-type): ExTRI, TFactS; PMID 15930130, 20178747, 21797989, 2601707, 8206996, 8382608, 8993831
- MYL11 (myosin light chain 11): GEREDB; PMID 10025512
- MYOD1 (myogenic differentiation 1): ExTRI, GEREDB; PMID 11948187, 16318624, 17377068
- MYF6 (myogenic factor 6): ExTRI, SIGNOR, TFactS; PMID 7739551, 7852366, 9056635
- SLC2A4 (solute carrier family 2 member 4): DoRothEA-A, ExTRI, GEREDB, HTRI, NTNU curated, SIGNOR, TFactS, TRRUST; PMID 11718554, 12097321, 12641495, 14630949, 15111488, 15294043, 15364617, 16105857, 16985263, 17164432, 18198354, 18326493 and 10 more
- ASPH (aspartate beta-hydroxylase): ExTRI, NTNU curated; PMID 17341613
- MYH10 (myosin heavy chain 10): SIGNOR; PMID 15728583
- IL6 (interleukin 6): ExTRI, GEREDB; PMID 19907005
- JUN (Jun proto-oncogene, AP-1 transcription factor subunit): DoRothEA-A, ExTRI, GEREDB, GOA, TRRUST; PMID 10330170, 10403485, 12016267, 12054430, 12574153, 1406636, 19389706, 20590529, 7760790, 8355696, 9252389
- MEF2C (myocyte enhancer factor 2C): ExTRI, GEREDB; PMID 11904443, 17101791

Repressed targets (2):
- SOST (sclerostin): ExTRI, GEREDB, TRRUST; PMID 17696759
- GNRH1 (gonadotropin releasing hormone 1): TFactS

Targets with no sign in the literature, counted as activated by default (84):
- ABRA (actin binding Rho activating protein): ExTRI; PMID 17415416
- ACTA2 (actin alpha 2, smooth muscle): ExTRI; PMID 15480995
- ADK (adenosine kinase): ExTRI; PMID 15466416
- AGTR1 (angiotensin II receptor type 1): ExTRI; PMID 9931418
- AKT1 (AKT serine/threonine kinase 1): ExTRI; PMID 10973962, 12138087, 15931671, 21689744
- AKT2 (AKT serine/threonine kinase 2): ExTRI; PMID 11948187
- ALDOA (aldolase, fructose-bisphosphate A): ExTRI, GEREDB; PMID 8413246
- ART1 (ADP-ribosyltransferase 1): ExTRI; PMID 18939989
- ATP6V1B2 (ATPase H+ transporting V1 subunit B2): ExTRI; PMID 19321441
- ATXN1 (ataxin 1): ExTRI; PMID 17646162
- AVP (arginine vasopressin): ExTRI; PMID 15930130
- BARX2 (BARX homeobox 2): NTNU curated; PMID 12486129
- BCO1 (beta-carotene oxygenase 1): ExTRI, GEREDB; PMID 16504037
- BDNF (brain derived neurotrophic factor): ExTRI; PMID 22973001
- BMP2 (bone morphogenetic protein 2): ExTRI, GEREDB; PMID 12663654
- BPIFA4P (BPI fold containing family A member 4, pseudogene): ExTRI; PMID 10973962
- CABIN1 (calcineurin binding protein 1): ExTRI; PMID 10531067, 10825153, 10933397, 11385620
- CALM1 (calmodulin 1): ExTRI; PMID 10825153
- CAMK2A (calcium/calmodulin dependent protein kinase II alpha): ExTRI; PMID 22578382
- CAMK4 (calcium/calmodulin dependent protein kinase IV): ExTRI; PMID 22496345
- CD14 (CD14 molecule): ExTRI, NTNU curated; PMID 12213324
- CD44 (CD44 molecule (IN blood group)): ExTRI; PMID 23159930
- CDK5 (cyclin dependent kinase 5): ExTRI; PMID 12691662
- CLCA1 (chloride channel accessory 1): ExTRI; PMID 10652194
- COX6A1 (cytochrome c oxidase subunit 6A1): ExTRI, TRRUST; PMID 18222924
- COX7A1 (cytochrome c oxidase subunit 7A1): ExTRI; PMID 18222924
- CPOX (coproporphyrinogen oxidase): ExTRI; PMID 9752724
- CPT1A (carnitine palmitoyltransferase 1A): ExTRI; PMID 15356291
- DBH (dopamine beta-hydroxylase): HTRI; PMID 20009769
- DES (desmin): ExTRI; PMID 9497371
- DIO2 (iodothyronine deiodinase 2): ExTRI; PMID 19321441
- FASTK (Fas activated serine/threonine kinase): ExTRI; PMID 9089392
- FGF16 (fibroblast growth factor 16): ExTRI; PMID 18260768
- FGFR1 (fibroblast growth factor receptor 1): ExTRI; PMID 21379568
- GABRB3 (gamma-aminobutyric acid type A receptor subunit beta3): ExTRI; PMID 22082659
- GRIN1 (glutamate ionotropic receptor NMDA type subunit 1): ExTRI; PMID 15950782
- GSK3B (glycogen synthase kinase 3 beta): ExTRI; PMID 23137781
- HCN4 (hyperpolarization activated cyclic nucleotide gated potassium channel 4): ExTRI; PMID 19477969
- HLA-E (major histocompatibility complex, class I, E): ExTRI; PMID 12663654
- HP (haptoglobin): ExTRI; PMID 12242305
- IL2 (interleukin 2): ExTRI; PMID 14722108, 17559812
- JCHAIN (joining chain of multimeric IgA and IgM): ExTRI, NTNU curated; PMID 19467243, 9748293
- JPH2 (junctophilin 2): ExTRI; PMID 15798210
- KLF2 (KLF transcription factor 2): ExTRI, GEREDB; PMID 19106103, 19696221, 19696400
- ME3 (malic enzyme 3): ExTRI; PMID 21379568
- MEF2A (myocyte enhancer factor 2A): ExTRI, TRRUST; PMID 10933397, 11114197, 12061776, 12574153, 14550531, 16419034, 17646162, 18073218, 18198354, 18222924, 19106103, 22496345 and 1 more
- MEOX2 (mesenchyme homeobox 2): ExTRI; PMID 7623821
- MSTN (myostatin): ExTRI; PMID 10652194, 23185892
- MUTYH (mutY DNA glycosylase): ExTRI; PMID 21893174
- MYH13 (myosin heavy chain 13): ExTRI; PMID 15564379, 21290171
- MYH14 (myosin heavy chain 14): ExTRI, NTNU curated; PMID 12016267
- MYH4 (myosin heavy chain 4): NTNU curated; PMID 21798083
- MYH6 (myosin heavy chain 6): ExTRI; PMID 15737621, 9111345
- MYL2 (myosin light chain 2): ExTRI; PMID 8321243
- MYOCD (myocardin): ExTRI, NTNU curated; PMID 17021041, 17940050
- NGFR (nerve growth factor receptor): ExTRI; PMID 9588207
- NOS3 (nitric oxide synthase 3): GEREDB; PMID 20042720
- NPPA (natriuretic peptide A): ExTRI; PMID 15466416
- PCDH10 (protocadherin 10): ExTRI; PMID 23260144
- PHB2 (prohibitin 2): ExTRI; PMID 15173318, 21689744
- PIK3R1 (phosphoinositide-3-kinase regulatory subunit 1): ExTRI; PMID 10973962, 15931671, 19106103
- PITX2 (paired like homeodomain 2): ExTRI; PMID 15466416
- PLAGL1 (PLAG1 like zinc finger 1): ExTRI; PMID 20363751
- PPP1CA (protein phosphatase 1 catalytic subunit alpha): ExTRI; PMID 19364819
- PRKAA2 (protein kinase AMP-activated catalytic subunit alpha 2): ExTRI; PMID 21233771
- PTH (parathyroid hormone): ExTRI; PMID 17696759
- RHD (Rh blood group D antigen): ExTRI; PMID 12138087
- SHC1 (SHC adaptor protein 1): ExTRI; PMID 19696221
- SLC6A6 (solute carrier family 6 member 6): ExTRI; PMID 16318624
- SMYD1 (SET and MYND domain containing 1): ExTRI; PMID 15890826
- SNCG (synuclein gamma): ExTRI; PMID 15082771
- SNRPB (small nuclear ribonucleoprotein polypeptides B and B1): ExTRI; PMID 17377068
- SUMO1 (small ubiquitin like modifier 1): ExTRI; PMID 16563226
- SYNGAP1 (synaptic Ras GTPase activating protein 1): GEREDB; PMID 16484497
- SYT1 (synaptotagmin 1): ExTRI; PMID 23486945
- TG (thyroglobulin): ExTRI; PMID 11385620
- TNFSF11 (TNF superfamily member 11): ExTRI; PMID 19321441
- TNNI3 (troponin I3, cardiac type): ExTRI, TRRUST; PMID 10652194, 9738004
- TNNT2 (troponin T2, cardiac type): ExTRI; PMID 16049055, 18951515
- TRIM63 (tripartite motif containing 63): ExTRI; PMID 21921267
- TRIM72 (tripartite motif containing 72): ExTRI; PMID 20399744
- TWIST2 (twist family bHLH transcription factor 2): ExTRI; PMID 11809751
- XIRP2 (xin actin binding repeat containing 2): ExTRI; PMID 20093629
- ZNF266 (zinc finger protein 266): ExTRI, HTRI; PMID 21468593
